# QPRT
Organism: Homo sapiens
Identifier: Q15274
Protein name: Nicotinate-nucleotide pyrophosphorylase [carboxylating]

Regulation collected from pathway and interaction resources:
FOXP3 (Forkhead box protein P3) regulates transcription of QPRT [HTRIdb; PMID 20554955]
Binding partners, no direction known: KRTAP4-12 [HPRD, SPIKE; PMID 16189514, 16713569]; QPRT [HINT, HuRI; PMID 17868694, 24038671, 26805589]; SUFU [HPRD, SPIKE; PMID 16189514]

Intercellular roles and location: intracellular